MNXR183235: reaction in the MetaNetX namespace

Reaction: (GalNAc)2(GlcA)1(S)2 + H2O = N-Acetylgalactosamine 4-sulfate + Chondroitin 4-sulfate
Not balanced or not checked.

The same reaction in each source database:
- ModelSEED rxn39879: H2O + (GalNAc)2(GlcA)1(S)2 = Chondroitin 4-sulfate + N-Acetylgalactosamine 4-sulfate
